Carbon fixation in photosynthetic organisms (KEGG pathway; reactions matched in BKMS-react)

1. sedoheptulose 1,7-bisphosphate + H2O = sedoheptulose 7-phosphate + phosphate
   enzyme: fructose-bisphosphatase (EC 3.1.3.11) [Homo sapiens FBP1, FBP2; Mus musculus Fbp1, Fbp2; Saccharomyces cerevisiae S288C FBP1; Escherichia coli K-12 fbp, yggF, glpX; Arabidopsis thaliana CFBP1, CYFBP; Bacillus subtilis subsp. subtilis str. 168 fbp, glpX]; sedoheptulose-bisphosphatase (EC 3.1.3.37) [Saccharomyces cerevisiae S288C SHB17; Arabidopsis thaliana At3g55800]
   note: natural substrates
   ids: KEGG R01845; MetaCyc SEDOHEPTULOSE-BISPHOSPHATASE-RXN; SABIO-RK 1923; BRENDA BR15940
2. sedoheptulose 1,7-bisphosphate = glycerone phosphate + D-erythrose 4-phosphate
   enzyme: fructose-bisphosphate aldolase (EC 4.1.2.13) [Homo sapiens ALDOA, ALDOB, ALDOC; Mus musculus Aldoa, Aldob, Aldoc; Saccharomyces cerevisiae S288C FBA1; Escherichia coli K-12 fbaB, fbaA; Arabidopsis thaliana FBA4, FBA5, FBA6, FBA7, FBA8, FBA1, FBA2, FBA3; Bacillus subtilis subsp. subtilis str. 168 fbaA]
   note: This is an alternative substrate reaction of E.C. 4.1.2.13.; natural substrates
   ids: KEGG R01829; MetaCyc SEDOBISALDOL-RXN; SABIO-RK 45; BRENDA BS1655
3. D-fructose 1,6-bisphosphate + H2O = D-fructose 6-phosphate + phosphate
   enzyme: fructose-bisphosphatase (EC 3.1.3.11) [Homo sapiens FBP1, FBP2; Mus musculus Fbp1, Fbp2; Saccharomyces cerevisiae S288C FBP1; Escherichia coli K-12 fbp, yggF, glpX; Arabidopsis thaliana CFBP1, CYFBP; Bacillus subtilis subsp. subtilis str. 168 fbp, glpX]; N-acylneuraminate-9-phosphatase (EC 3.1.3.29) [Homo sapiens NANP; Mus musculus Nanp]; sedoheptulose-bisphosphatase (EC 3.1.3.37) [Saccharomyces cerevisiae S288C SHB17; Arabidopsis thaliana At3g55800]; 3'(2'),5'-bisphosphate nucleotidase (EC 3.1.3.7) [Homo sapiens BPNT1, BPNT2; Mus musculus Bpnt1, Bpnt2; Saccharomyces cerevisiae S288C MET22; Escherichia coli K-12 cysQ; Arabidopsis thaliana SAL1, SAL2, SAL3, SAL4, AHL, At4g05090; Bacillus subtilis subsp. subtilis str. 168 nrnA]
   note: natural substrates
   ids: KEGG R00762,R04780; MetaCyc F16BDEPHOS-RXN; SABIO-RK 10378,1117; BRENDA BR19198
4. D-fructose 1,6-bisphosphate = glycerone phosphate + D-glyceraldehyde 3-phosphate
   enzyme: fructose-bisphosphate aldolase (EC 4.1.2.13) [Homo sapiens ALDOA, ALDOB, ALDOC; Mus musculus Aldoa, Aldob, Aldoc; Saccharomyces cerevisiae S288C FBA1; Escherichia coli K-12 fbaB, fbaA; Arabidopsis thaliana FBA4, FBA5, FBA6, FBA7, FBA8, FBA1, FBA2, FBA3; Bacillus subtilis subsp. subtilis str. 168 fbaA]; tagatose-bisphosphate aldolase (EC 4.1.2.40) [Escherichia coli K-12 gatY, kbaY]
   note: natural substrates
   ids: KEGG R01068,R01070; MetaCyc F16ALDOLASE-RXN; SABIO-RK 1338,3; BRENDA BR344,BS398846
5. (S)-malate + NAD+ = oxaloacetate + NADH + H+
   enzyme: L-lactate dehydrogenase (EC 1.1.1.27) [Homo sapiens LDHAL6A, LDHAL6B, LDHA, LDHB, LDHC; Mus musculus Ldha, Ldhb, Ldhc; Bacillus subtilis subsp. subtilis str. 168 ldh]; D-lactate dehydrogenase (EC 1.1.1.28) [Escherichia coli K-12 ldhA]; malate dehydrogenase [NAD(P)+] (EC 1.1.1.299); L-2-hydroxycarboxylate dehydrogenase (NAD+) (EC 1.1.1.337); malate dehydrogenase (EC 1.1.1.37) [Homo sapiens MDH1, MDH2, PHGDH; Mus musculus Mdh1, Mdh2; Saccharomyces cerevisiae S288C MDH2, MDH1, MDH3; Escherichia coli K-12 mdh; Arabidopsis thaliana MDH1, MDH2, MDH3, At1g53240, At3g15020, At3g47520, PMDH1, PMDH2; Bacillus subtilis subsp. subtilis str. 168 mdh]; L-2-hydroxycarboxylate dehydrogenase [NAD(P)+] (EC 1.1.1.375); malate dehydrogenase (oxaloacetate-decarboxylating) (EC 1.1.1.38) [Homo sapiens ME2; Mus musculus Me2; Saccharomyces cerevisiae S288C MAE1; Escherichia coli K-12 maeA; Bacillus subtilis subsp. subtilis str. 168 mleA, maeA, malS]; hydroxypyruvate reductase (EC 1.1.1.81) [Homo sapiens GRHPR; Mus musculus Grhpr; Saccharomyces cerevisiae S288C GOR1; Escherichia coli K-12 ghrA, ghrB; Arabidopsis thaliana HPR2, HPR3]; malate dehydrogenase (NADP+) (EC 1.1.1.82) [Arabidopsis thaliana At5g58330]; 3-isopropylmalate dehydrogenase (EC 1.1.1.85) [Saccharomyces cerevisiae S288C LEU2; Escherichia coli K-12 leuB; Arabidopsis thaliana IMDH1, IMDH2, IMDH3; Bacillus subtilis subsp. subtilis str. 168 leuB]; phosphoglycerate dehydrogenase (EC 1.1.1.95) [Homo sapiens PHGDH; Mus musculus Phgdh; Saccharomyces cerevisiae S288C SER33, SER3; Escherichia coli K-12 serA; Arabidopsis thaliana PGDH1, PGDH2, PGDH3; Bacillus subtilis subsp. subtilis str. 168 serA]; diiodophenylpyruvate reductase (EC 1.1.1.96)
   note: natural substrates
   ids: KEGG R00342; MetaCyc MALATE-DEH-RXN,RXN-10813_WOP; SABIO-RK 113; BRENDA BR29300,BS188027
6. (S)-malate + NAD+ = pyruvate + CO2 + NADH + H+
   enzyme: malate dehydrogenase (oxaloacetate-decarboxylating) (EC 1.1.1.38) [Homo sapiens ME2; Mus musculus Me2; Saccharomyces cerevisiae S288C MAE1; Escherichia coli K-12 maeA; Bacillus subtilis subsp. subtilis str. 168 mleA, maeA, malS]; malate dehydrogenase (decarboxylating) (EC 1.1.1.39) [Arabidopsis thaliana NAD-ME1, NAD-ME2]; malate dehydrogenase (oxaloacetate-decarboxylating) (NADP+) (EC 1.1.1.40) [Homo sapiens ME3, ME1; Mus musculus Me3, Me1; Escherichia coli K-12 maeB; Arabidopsis thaliana NADP-ME1, NADP-ME2, NADP-ME3, NADP-ME4; Bacillus subtilis subsp. subtilis str. 168 ytsJ]; 3-isopropylmalate dehydrogenase (EC 1.1.1.85) [Saccharomyces cerevisiae S288C LEU2; Escherichia coli K-12 leuB; Arabidopsis thaliana IMDH1, IMDH2, IMDH3; Bacillus subtilis subsp. subtilis str. 168 leuB]; meso-tartrate dehydrogenase (EC 1.3.1.7)
   note: natural substrates
   ids: KEGG R00214; MetaCyc 1.1.1.39-RXN,RXN-19748; SABIO-RK 141; BRENDA BR29301,BS188113
7. (S)-malate + NADP+ = pyruvate + CO2 + NADPH + H+
   enzyme: malate dehydrogenase (oxaloacetate-decarboxylating) (EC 1.1.1.38) [Homo sapiens ME2; Mus musculus Me2; Saccharomyces cerevisiae S288C MAE1; Escherichia coli K-12 maeA; Bacillus subtilis subsp. subtilis str. 168 mleA, maeA, malS]; malate dehydrogenase (decarboxylating) (EC 1.1.1.39) [Arabidopsis thaliana NAD-ME1, NAD-ME2]; malate dehydrogenase (oxaloacetate-decarboxylating) (NADP+) (EC 1.1.1.40) [Homo sapiens ME3, ME1; Mus musculus Me3, Me1; Escherichia coli K-12 maeB; Arabidopsis thaliana NADP-ME1, NADP-ME2, NADP-ME3, NADP-ME4; Bacillus subtilis subsp. subtilis str. 168 ytsJ]; isocitrate dehydrogenase (NADP+) (EC 1.1.1.42) [Homo sapiens IDH1, IDH2; Mus musculus Idh1, Idh2; Saccharomyces cerevisiae S288C IDP2, IDP3, IDP1; Escherichia coli K-12 icd; Arabidopsis thaliana CICDH, At5g14590, ICDH; Bacillus subtilis subsp. subtilis str. 168 icd]; 3-isopropylmalate dehydrogenase (EC 1.1.1.85) [Saccharomyces cerevisiae S288C LEU2; Escherichia coli K-12 leuB; Arabidopsis thaliana IMDH1, IMDH2, IMDH3; Bacillus subtilis subsp. subtilis str. 168 leuB]
   note: natural substrates
   ids: KEGG R00216; MetaCyc MALIC-NADP-RXN; SABIO-RK 142; BRENDA BR29303,BS355850
8. (S)-malate + NADP+ = oxaloacetate + NADPH + H+
   enzyme: malate dehydrogenase [NAD(P)+] (EC 1.1.1.299); malate dehydrogenase (EC 1.1.1.37) [Homo sapiens MDH1, MDH2, PHGDH; Mus musculus Mdh1, Mdh2; Saccharomyces cerevisiae S288C MDH2, MDH1, MDH3; Escherichia coli K-12 mdh; Arabidopsis thaliana MDH1, MDH2, MDH3, At1g53240, At3g15020, At3g47520, PMDH1, PMDH2; Bacillus subtilis subsp. subtilis str. 168 mdh]; L-2-hydroxycarboxylate dehydrogenase [NAD(P)+] (EC 1.1.1.375); glyoxylate reductase (NADP+) (EC 1.1.1.79) [Homo sapiens GRHPR; Mus musculus Grhpr; Saccharomyces cerevisiae S288C GOR1; Escherichia coli K-12 ghrA, ghrB; Arabidopsis thaliana GLYR1, GLYR2, HPR2, HPR3]; hydroxypyruvate reductase (EC 1.1.1.81) [Homo sapiens GRHPR; Mus musculus Grhpr; Saccharomyces cerevisiae S288C GOR1; Escherichia coli K-12 ghrA, ghrB; Arabidopsis thaliana HPR2, HPR3]; malate dehydrogenase (NADP+) (EC 1.1.1.82) [Arabidopsis thaliana At5g58330]
   note: natural substrates
   ids: KEGG R00343; MetaCyc MALATE-DEHYDROGENASE-NADP+-RXN,RXN-10813; SABIO-RK 143; BRENDA BR29342,BS188648
9. 2 3-phospho-D-glycerate + 2 H+ = D-ribulose 1,5-bisphosphate + CO2 + H2O
   enzyme: ribulose-bisphosphate carboxylase (EC 4.1.1.39) [Arabidopsis thaliana rbcL]
   note: multi-step reaction (isomerization, carboxylation, hydration and cleavage); natural substrates, multi-step reaction
   ids: KEGG R00024; MetaCyc RIBULOSE-BISPHOSPHATE-CARBOXYLASE-RXN; SABIO-RK 9130; BRENDA BR297
10. ATP + 3-phospho-D-glycerate = ADP + 3-phospho-D-glyceroyl phosphate
   enzyme: phosphoglycerate kinase (GTP) (EC 2.7.2.10); phosphoglycerate kinase (EC 2.7.2.3) [Homo sapiens PGK1, PGK2; Mus musculus Pgk1, Pgk2; Saccharomyces cerevisiae S288C PGK1; Escherichia coli K-12 pgk; Arabidopsis thaliana PGK1, At1g56190, PGK3; Bacillus subtilis subsp. subtilis str. 168 pgk]
   note: natural substrates
   ids: KEGG R01512; MetaCyc PHOSGLYPHOS-RXN; SABIO-RK 6,7644; BRENDA BR47826,BS422744
11. L-alanine + 2-oxoglutarate = pyruvate + L-glutamate
   enzyme: aspartate transaminase (EC 2.6.1.1) [Homo sapiens GOT1L1, GOT1, GOT2; Mus musculus Got1l1, Got1, Got2; Saccharomyces cerevisiae S288C AAT2, AAT1; Escherichia coli K-12 aspC; Arabidopsis thaliana ASP1, ASP2, ASP3, ASP4, ASP5, PAT; Bacillus subtilis subsp. subtilis str. 168 aspB, yhdR]; alanine-oxo-acid transaminase (EC 2.6.1.12); alanine transaminase (EC 2.6.1.2) [Homo sapiens GPT, GPT2; Mus musculus Gpt, Gpt2; Saccharomyces cerevisiae S288C ALT1; Escherichia coli K-12 alaA, alaC; Arabidopsis thaliana ALAAT1, ALAAT2, GGAT1, GGAT2]; 2-aminoethylphosphonate-pyruvate transaminase (EC 2.6.1.37); 2-aminoadipate transaminase (EC 2.6.1.39) [Homo sapiens AADAT; Mus musculus Aadat; Saccharomyces cerevisiae S288C ARO8]; glycine transaminase (EC 2.6.1.4) [Homo sapiens AADAT; Mus musculus Aadat; Arabidopsis thaliana GGAT1, GGAT2]; branched-chain-amino-acid transaminase (EC 2.6.1.42) [Homo sapiens BCAT1, BCAT2; Mus musculus Bcat1, Bcat2; Saccharomyces cerevisiae S288C BAT1, BAT2; Escherichia coli K-12 ilvE; Arabidopsis thaliana BCAT1, BCAT2, BCAT3, BCAT5, BCAT6; Bacillus subtilis subsp. subtilis str. 168 ilvE, ilvK]; tyrosine transaminase (EC 2.6.1.5) [Homo sapiens TAT; Mus musculus Tat; Arabidopsis thaliana ISS1, TAT]; glutamate-prephenate aminotransferase (EC 2.6.1.79) [Arabidopsis thaliana PAT]
   note: natural substrates
   ids: KEGG R00258; MetaCyc ALANINE-AMINOTRANSFERASE-RXN,RXN-13698; SABIO-RK 763; BRENDA BR47397
12. L-aspartate + 2-oxoglutarate = oxaloacetate + L-glutamate
   enzyme: aspartate transaminase (EC 2.6.1.1) [Homo sapiens GOT1L1, GOT1, GOT2; Mus musculus Got1l1, Got1, Got2; Saccharomyces cerevisiae S288C AAT2, AAT1; Escherichia coli K-12 aspC; Arabidopsis thaliana ASP1, ASP2, ASP3, ASP4, ASP5, PAT; Bacillus subtilis subsp. subtilis str. 168 aspB, yhdR]; 4-aminobutyrate-2-oxoglutarate transaminase (EC 2.6.1.19) [Homo sapiens ABAT; Mus musculus Abat; Saccharomyces cerevisiae S288C UGA1; Escherichia coli K-12 gabT, puuE; Bacillus subtilis subsp. subtilis str. 168 gabT]; alanine transaminase (EC 2.6.1.2) [Homo sapiens GPT, GPT2; Mus musculus Gpt, Gpt2; Saccharomyces cerevisiae S288C ALT1; Escherichia coli K-12 alaA, alaC; Arabidopsis thaliana ALAAT1, ALAAT2, GGAT1, GGAT2]; 2-aminoadipate transaminase (EC 2.6.1.39) [Homo sapiens AADAT; Mus musculus Aadat; Saccharomyces cerevisiae S288C ARO8]; branched-chain-amino-acid transaminase (EC 2.6.1.42) [Homo sapiens BCAT1, BCAT2; Mus musculus Bcat1, Bcat2; Saccharomyces cerevisiae S288C BAT1, BAT2; Escherichia coli K-12 ilvE; Arabidopsis thaliana BCAT1, BCAT2, BCAT3, BCAT5, BCAT6; Bacillus subtilis subsp. subtilis str. 168 ilvE, ilvK]; tyrosine transaminase (EC 2.6.1.5) [Homo sapiens TAT; Mus musculus Tat; Arabidopsis thaliana ISS1, TAT]; aromatic-amino-acid transaminase (EC 2.6.1.57) [Saccharomyces cerevisiae S288C ARO8, ARO9; Escherichia coli K-12 tyrB]; cysteine-conjugate transaminase (EC 2.6.1.75); aspartate-prephenate aminotransferase (EC 2.6.1.78) [Arabidopsis thaliana PAT]; glutamate-prephenate aminotransferase (EC 2.6.1.79) [Arabidopsis thaliana PAT]
   note: natural substrates
   ids: KEGG R00355; MetaCyc ASPAMINOTRANS-RXN,RXN-13697; SABIO-RK 825; BRENDA BR47671,BS377429
13. ATP + sedoheptulose = ADP + sedoheptulose 7-phosphate
   enzyme: sedoheptulokinase (EC 2.7.1.14) [Homo sapiens SHPK; Mus musculus Shpk]
   note: natural substrates
   ids: KEGG R01844; MetaCyc SEDOHEPTULOKINASE-RXN; SABIO-RK 1922; BRENDA BR47439
14. Orthophosphate + Oxaloacetate <=> H2O + Phosphoenolpyruvate + CO2
   enzyme: phosphoenolpyruvate carboxylase (EC 4.1.1.31) [Escherichia coli K-12 ppc; Arabidopsis thaliana PPC1, PPC2, PPC3, PPC4]
   note: natural substrates
   ids: KEGG R00345; SABIO-RK 150; BRENDA BS1399
15. sedoheptulose 7-phosphate + D-glyceraldehyde 3-phosphate = D-ribose 5-phosphate + D-xylulose 5-phosphate
   enzyme: transketolase (EC 2.2.1.1) [Homo sapiens TKTL1, TKTL2, TKT; Mus musculus Tktl1, Tktl2, Tkt; Saccharomyces cerevisiae S288C TKL1, TKL2; Escherichia coli K-12 tktA, tktB; Arabidopsis thaliana TKL-1, TKL-2; Bacillus subtilis subsp. subtilis str. 168 tkt]; formaldehyde transketolase (EC 2.2.1.3)
   note: TPP-dependent enzyme (see R06863+R06861); natural substrates
   ids: KEGG R01641; MetaCyc 1TRANSKETO-RXN; BRENDA BR43957,BS320211
16. D-xylulose 5-phosphate + D-erythrose 4-phosphate = D-fructose 6-phosphate + D-glyceraldehyde 3-phosphate
   enzyme: transketolase (EC 2.2.1.1) [Homo sapiens TKTL1, TKTL2, TKT; Mus musculus Tktl1, Tktl2, Tkt; Saccharomyces cerevisiae S288C TKL1, TKL2; Escherichia coli K-12 tktA, tktB; Arabidopsis thaliana TKL-1, TKL-2; Bacillus subtilis subsp. subtilis str. 168 tkt]; formaldehyde transketolase (EC 2.2.1.3)
   note: natural substrates
   ids: KEGG R01067,R01830; MetaCyc 2TRANSKETO-RXN; SABIO-RK 1337; BRENDA BS320170,BS320221,BS434641
17. D-Fructose 6-phosphate + phosphate = acetyl phosphate + D-erythrose 4-phosphate + H2O
   enzyme: fructose-6-phosphate phosphoketolase (EC 4.1.2.22)
   note: natural substrates
   ids: KEGG R00761; MetaCyc FRUCTOSE-6-PHOSPHATE-PHOSPHOKETOLASE-RXN; SABIO-RK 36; BRENDA BR354,BS416819
18. D-glyceraldehyde 3-phosphate + phosphate + NADP+ = 3-phospho-D-glyceroyl phosphate + NADPH + H+
   enzyme: glyceraldehyde-3-phosphate dehydrogenase (phosphorylating) (EC 1.2.1.12) [Homo sapiens GAPDHS, GAPDH; Mus musculus Gapdhs, Gapdh; Saccharomyces cerevisiae S288C TDH1, TDH2, TDH3; Escherichia coli K-12 gapA; Arabidopsis thaliana GAPC1, GAPC2, GAPCP1, GAPCP2; Bacillus subtilis subsp. subtilis str. 168 gapA]; glyceraldehyde-3-phosphate dehydrogenase (NADP+) (phosphorylating) (EC 1.2.1.13) [Arabidopsis thaliana GAPA1, GAPA2, GAPB]; glyceraldehyde-3-phosphate dehydrogenase (NAD(P)+) (phosphorylating) (EC 1.2.1.59) [Bacillus subtilis subsp. subtilis str. 168 gapB]; glyceraldehyde-3-phosphate dehydrogenase (NADP+) (EC 1.2.1.9) [Arabidopsis thaliana ALDH11A3]
   note: NAD+ (ec 1.2.1.59, see R01061); natural substrates
   ids: KEGG R01063; MetaCyc 1.2.1.13-RXN,GAPDHSYNEC-RXN; SABIO-RK 1335,7845; BRENDA BR1125,BS424566
19. D-glyceraldehyde 3-phosphate + phosphate + NAD+ = 3-phospho-D-glyceroyl phosphate + NADH + H+
   enzyme: glyceraldehyde-3-phosphate dehydrogenase (phosphorylating) (EC 1.2.1.12) [Homo sapiens GAPDHS, GAPDH; Mus musculus Gapdhs, Gapdh; Saccharomyces cerevisiae S288C TDH1, TDH2, TDH3; Escherichia coli K-12 gapA; Arabidopsis thaliana GAPC1, GAPC2, GAPCP1, GAPCP2; Bacillus subtilis subsp. subtilis str. 168 gapA]; glyceraldehyde-3-phosphate dehydrogenase (NADP+) (phosphorylating) (EC 1.2.1.13) [Arabidopsis thaliana GAPA1, GAPA2, GAPB]; glyceraldehyde-3-phosphate dehydrogenase (NAD(P)+) (phosphorylating) (EC 1.2.1.59) [Bacillus subtilis subsp. subtilis str. 168 gapB]; glyceraldehyde-3-phosphate dehydrogenase (NADP+) (EC 1.2.1.9) [Arabidopsis thaliana ALDH11A3]
   note: NADP+ (ec 1.2.1.59, see R01063); natural substrates
   ids: KEGG R01061; MetaCyc GAPDHSYNEC-RXN_WOP,GAPOXNPHOSPHN-RXN; SABIO-RK 5,7844; BRENDA BR1125_WOP,BS424785
20. D-Glyceraldehyde 3-phosphate = glycerone phosphate
   enzyme: triose-phosphate isomerase (EC 5.3.1.1) [Homo sapiens TPI1; Mus musculus Tpi1; Saccharomyces cerevisiae S288C TPI1; Escherichia coli K-12 tpiA; Arabidopsis thaliana TIM, CTIMC; Bacillus subtilis subsp. subtilis str. 168 tpiA]
   note: natural substrates
   ids: KEGG R01015; MetaCyc TRIOSEPISOMERIZATION-RXN; SABIO-RK 4; BRENDA BR219
21. ATP + oxaloacetate = ADP + phosphoenolpyruvate + CO2
   enzyme: phosphoenolpyruvate carboxylase (EC 4.1.1.31) [Escherichia coli K-12 ppc; Arabidopsis thaliana PPC1, PPC2, PPC3, PPC4]; phosphoenolpyruvate carboxykinase (diphosphate) (EC 4.1.1.38); phosphoenolpyruvate carboxykinase (ATP) (EC 4.1.1.49) [Saccharomyces cerevisiae S288C PCK1; Escherichia coli K-12 pckA; Arabidopsis thaliana PCK1, PCK2; Bacillus subtilis subsp. subtilis str. 168 pckA]
   note: natural substrates
   ids: KEGG R00341; MetaCyc PEPCARBOXYKIN-RXN; SABIO-RK 151; BRENDA BR308
22. ATP + pyruvate + phosphate = AMP + phosphoenolpyruvate + diphosphate
   enzyme: pyruvate, phosphate dikinase (EC 2.7.9.1) [Arabidopsis thaliana PPDK]
   note: multi-step reaction; natural substrates, multi-step reaction
   ids: KEGG R00206; MetaCyc PYRUVATEORTHOPHOSPHATE-DIKINASE-RXN; SABIO-RK 147; BRENDA BR48096
23. D-Ribose 5-phosphate = D-ribulose 5-phosphate
   enzyme: ribose-5-phosphate isomerase (EC 5.3.1.6) [Homo sapiens RPIA; Mus musculus Rpia; Saccharomyces cerevisiae S288C RKI1; Escherichia coli K-12 rpiA, rpiB; Arabidopsis thaliana RPI1, RPI2, RPI3, RPI4]
   note: natural substrates
   ids: KEGG R01056; MetaCyc RIB5PISOM-RXN; BRENDA BR237
24. D-Xylulose 5-phosphate + phosphate = acetyl phosphate + D-glyceraldehyde 3-phosphate + H2O
   enzyme: fructose-6-phosphate phosphoketolase (EC 4.1.2.22); phosphoketolase (EC 4.1.2.9)
   note: natural substrates
   ids: KEGG R01621; MetaCyc PHOSPHOKETOLASE-RXN; SABIO-RK 112; BRENDA BR6437
25. D-ribulose 5-phosphate = D-xylulose 5-phosphate
   enzyme: ribulose-phosphate 3-epimerase (EC 5.1.3.1) [Homo sapiens RPEL1, RPE; Mus musculus Rpe; Saccharomyces cerevisiae S288C RPE1; Escherichia coli K-12 rpe; Arabidopsis thaliana RPE; Bacillus subtilis subsp. subtilis str. 168 rpe]; D-erythrulose 4-phosphate isomerase (EC 5.3.1.34)
   note: natural substrates
   ids: KEGG R01529; MetaCyc RIBULP3EPIM-RXN; SABIO-RK 62; BRENDA BR184
26. ATP + D-ribulose 5-phosphate = ADP + D-ribulose 1,5-bisphosphate
   enzyme: phosphoribulokinase (EC 2.7.1.19) [Escherichia coli K-12 prkB; Arabidopsis thaliana At1g32060]
   note: natural substrates
   ids: KEGG R01523; MetaCyc PHOSPHORIBULOKINASE-RXN; SABIO-RK 1692; BRENDA BR47758
Gene names in square brackets are Swiss-Prot proteins with that EC number.